O-methyl-4-O-(2-O-methyl-alpha-L-rhamnopyranosyl)-hydroxybenzoate (cpd35201) in ModelSEED biochemistry

formula C15H20O7, charge 0, mass 312.319; SMILES COC(=O)c1ccc(O[C@@H]2O[C@@H](C)[C@H](O)[C@@H](O)[C@H]2OC)cc1; InChIKey QXNNDPYKYWOVHB-WHTBPNCESA-N

Synonyms: p-HBAD-I

MetaCyc CPD-18617

Formed in:
- S-Adenosyl-L-methionine + 4-O-(alpha-L-rhamnopyranosyl)-hydroxybenzoate methyl ester <=> S-Adenosyl-homocysteine + H+ + O-methyl-4-O-(2-O-methyl-alpha-L-rhamnopyranosyl)-hydroxybenzoate (rxn44062)
Consumed in:
- dTDP-rhamnose + O-methyl-4-O-(2-O-methyl-alpha-L-rhamnopyranosyl)-hydroxybenzoate <=> H+ + dTDP + O-methyl-4-O-[alpha-L-rhamnopyranosyl-(1->3)-2-O-methyl-alpha-L-rhamnopyranosyl]-hydroxybenzoate (rxn44860, EC 2.4.1.M4)